Sulfate adenylyltransferase (MET3, YJR010W, UniProt P08536); also called ATP-sulfurylase, Methionine-requiring protein 3, Sulfate adenylate transferase, SAT

Organism: Saccharomyces cerevisiae S288C
EC: 2.7.7.4
Location: Cytoplasm
General function: Involved in sulfate adenylyltransferase (ATP) activity
Specific function: Catalyzes the first intracellular reaction of sulfate assimilation, forming adenosine-5'-phosphosulfate (APS) from inorganic sulfate and ATP. Plays an important role in sulfate activation as a component of the biosynthesis pathway of sulfur- containing amino acids

Reactions:
Adenosine triphosphate + hydron + Sulfate => Pyrophosphate + Adenosine phosphosulfate

Pathways:
Selenocompound metabolism (PW002472); Sulfur metabolism (PW002483); Purine metabolism (ec00230); Selenocompound metabolism (ec00450); Sulfur metabolism (ec00920)

Metabolites:
Sulfate; Adenosine triphosphate; Pyrophosphate; Adenosine phosphosulfate; hydron

Gene Ontology:
Function: adenylyltransferase activity; sulfate adenylyltransferase activity; sulfate adenylyltransferase (ATP) activity; catalytic activity; transferase activity; transferase activity, transferring phosphorus-containing groups; nucleotidyltransferase activity
Process: sulfur metabolic process; sulfate assimilation; metabolic process; cellular metabolic process

References:
PMID 3325778, PMID 1789010, PMID 8641269, PMID 17322287, PMID 9799240, PMID 14562095, PMID 14562106, PMID 15665377, PMID 18407956, PMID 11157739, PMID 14983089